Kinase: MYO3A (myosin IIIA)
Organism: Homo sapiens
Source: PhosphoSitePlus kinase-substrate dataset
Notation: residue and position, then seven residues on each side, with modifiable residues in lower case

Substrates (1):
- MYO3A (myosin IIIA): T919 TRHARETtNMKTQTV in Myosin_head (in vitro); T184 stRHRRNtSVGtPFW in Pkinase (in vitro); T908 INLAKGDtGEATRHA in Myosin_head (in vitro); T178 VSAQLTstRHRRNtS in Pkinase (in vitro); T188 RRNtSVGtPFWMAPE in Pkinase (in vitro)
